A KEGG ortholog group

[Functional classification]
- KEGG Orthology (KO) > Brite Hierarchies > Protein families: metabolism > Polyketide biosynthesis proteins
- Polyketide biosynthesis proteins > Polyketide synthase (PKS) > Modular type I PKS > trans-AT PKS > Albicidin synthase, hybrid PKS-NRPS

Name of this ortholog: albicidin biosynthesis acyltransferase
KEGG ortholog K28567
Symbol: albXIII

[Cross-references]
- COG: COG4188

[References]
- Royer M et al. Albicidin pathotoxin produced by Xanthomonas albilineans is encoded by three large PKS and NRPS genes present in a gene cluster also containing several  putative modifying, regulatory, and resistance genes. Mol Plant Microbe Interact 17:414-27 (2004) doi:10.1094/MPMI.2004.17.4.414
